CSF2
Organism: Homo sapiens

Complexes listed under this subunit:
1. CSF2, CSF2RA [PDB; PDB:4rs1]
2. CSF2 x2 [PDB; PDB:1csg, PDB:6bfq, PDB:5d72, PDB:5c7x, PDB:2gmf]